Equation: beta-L-arabinopyranose = L-ribulose
Participants:
- beta-L-arabinopyranose [β-L-arabinopyranose]: CHEBI:40886; formula C5H10O5, charge 0; SMILES O[C@@H]1[C@@H](O)[C@@H](O)OC[C@@H]1O
- L-ribulose: CHEBI:16880; formula C5H10O5, charge 0; SMILES O=C(CO)[C@@H](O)[C@@H](O)CO
Reaction SMILES (left to right): O[C@@H]1[C@@H](O)[C@@H](O)OC[C@@H]1O>>O=C(CO)[C@@H](O)[C@@H](O)CO
Status: approved, chemically balanced.

Enzymes curated in Swiss-Prot (115 proteins, 113 organisms):
- Acidothermus cellulolyticus (strain ATCC 43068 / DSM 8971 / 11B): araA (A0LT86; by sequence model)
- Actinobacillus succinogenes (strain ATCC 55618 / DSM 22257 / CCUG 43843 / 130Z): araA (A6VLM2; by sequence model)
- Aeromonas hydrophila subsp. hydrophila (strain ATCC 7966 / DSM 30187 / BCRC 13018 / CCUG 14551 / JCM 1027 / KCTC 2358 / NCIMB 9240 / NCTC 8049): araA (A0KJI0; by sequence model)
- Aeromonas salmonicida (strain A449): araA (A4SNH3; by sequence model)
- Anoxybacillus flavithermus (strain DSM 21510 / WK1): araA (B7GGW0; by sequence model)
- Arthrobacter sp. (strain FB24): araA (A0JRF5; by sequence model)
- Bacillus licheniformis (strain ATCC 14580 / DSM 13 / JCM 2505 / CCUG 7422 / NBRC 12200 / NCIMB 9375 / NCTC 10341 / NRRL NRS-1264 / Gibson 46): araA1 (Q65GC0; by sequence model); araA2 (Q65J10; by sequence model)
- Bacillus subtilis (strain 168): araA (P94523; by sequence model)
- Bacteroides thetaiotaomicron (strain ATCC 29148 / DSM 2079 / JCM 5827 / CCUG 10774 / NCTC 10582 / VPI-5482 / E50): araA (Q8AAW1; by sequence model)
- Bifidobacterium adolescentis (strain ATCC 15703 / DSM 20083 / NCTC 11814 / E194a): araA (A1A3A8; by sequence model)
- Bifidobacterium animalis subsp. lactis (strain AD011): araA (B8DV60; by sequence model)
- Bifidobacterium longum (strain DJO10A): araA (B3DTJ5; by sequence model)
- Bifidobacterium longum (strain NCC 2705): araA (Q8G7J3; by sequence model)
- Cellvibrio japonicus (strain Ueda107) (Pseudomonas fluorescens subsp. cellulosa): araA (B3PD57; by sequence model)
- Christiangramia forsetii (strain DSM 17595 / CGMCC 1.15422 / KT0803) (Gramella forsetii): araA (A0LZ81; by sequence model)
- Citrobacter koseri (strain ATCC BAA-895 / CDC 4225-83 / SGSC4696): araA (A8ALP0; by sequence model)
- Clavibacter michiganensis subsp. michiganensis (strain NCPPB 382): araA (A5CPB7; by sequence model)
- Clavibacter sepedonicus (Clavibacter michiganensis subsp. sepedonicus): araA (B0RIE3; by sequence model)
- Clostridium acetobutylicum (strain ATCC 824 / DSM 792 / JCM 1419 / IAM 19013 / LMG 5710 / NBRC 13948 / NRRL B-527 / VKM B-1787 / 2291 / W): araA2 (Q97JE0; by sequence model); araA1 (Q97JE4; by sequence model)
- Clostridium beijerinckii (strain ATCC 51743 / NCIMB 8052) (Clostridium acetobutylicum): araA (A6M1T6; by sequence model)
- Enterobacter sp. (strain 638): araA (A4W6G6; by sequence model)
- Erwinia tasmaniensis (strain DSM 17950 / CFBP 7177 / CIP 109463 / NCPPB 4357 / Et1/99): araA (B2VER0; by sequence model)
- Escherichia coli (strain 55989 / EAEC): araA (B7L4I3; by sequence model)
- Escherichia coli (strain ATCC 8739 / DSM 1576 / NBRC 3972 / NCIMB 8545 / WDCM 00012 / Crooks): araA (B1IRB6; by sequence model)
- Escherichia coli (strain K12 / MC4100 / BW2952): araA (C4ZPY5; by sequence model)
- Escherichia coli (strain K12): araA (P08202)
- Escherichia coli (strain SE11): araA (B6HZ42; by sequence model)
- Escherichia coli (strain SMS-3-5 / SECEC): araA (B1LFZ6; by sequence model)
- Escherichia coli (strain UTI89 / UPEC): araA (Q1RGD7; by sequence model)
- Escherichia coli O127:H6 (strain E2348/69 / EPEC): araA (B7UIA8; by sequence model)
- Escherichia coli O139:H28 (strain E24377A / ETEC): araA (A7ZHF3; by sequence model)
- Escherichia coli O157:H7: araA (P58538; by sequence model)
- Escherichia coli O157:H7 (strain EC4115 / EHEC): araA (B5YZ98; by sequence model)
- Escherichia coli O17:K52:H18 (strain UMN026 / ExPEC): araA (B7N7T6; by sequence model)
- Escherichia coli O1:K1 / APEC: araA (A1A7A9; by sequence model)
- Escherichia coli O45:K1 (strain S88 / ExPEC): araA (B7MAI5; by sequence model)
- Escherichia coli O6:H1 (strain CFT073 / ATCC 700928 / UPEC): araA (Q8FL89; by sequence model)
- Escherichia coli O6:K15:H31 (strain 536 / UPEC): araA (Q0TLS8; by sequence model)
- Escherichia coli O7:K1 (strain IAI39 / ExPEC): araA (B7NHG8; by sequence model)
- Escherichia coli O8 (strain IAI1): araA (B7M0F7; by sequence model)
- Escherichia coli O81 (strain ED1a): araA (B7MNR9; by sequence model)
- Escherichia coli O9:H4 (strain HS): araA (A7ZW12; by sequence model)
- Escherichia fergusonii (strain ATCC 35469 / DSM 13698 / CCUG 18766 / IAM 14443 / JCM 21226 / LMG 7866 / NBRC 102419 / NCTC 12128 / CDC 0568-73): araA (B7LVT3; by sequence model)
- Flavobacterium johnsoniae (strain ATCC 17061 / DSM 2064 / JCM 8514 / BCRC 14874 / CCUG 350202 / NBRC 14942 / NCIMB 11054 / UW101) (Cytophaga johnsonae): araA (A5FKW3; by sequence model)
- Geobacillus kaustophilus (strain HTA426): araA (Q5KYP7; by sequence model)
- Geobacillus stearothermophilus (Bacillus stearothermophilus): araA (Q9S467)
- Geobacillus thermodenitrificans (strain NG80-2): araA (A4IPA1; by sequence model)
- Halalkalibacterium halodurans (strain ATCC BAA-125 / DSM 18197 / FERM 7344 / JCM 9153 / C-125) (Bacillus halodurans): araA (Q9KBQ2; by sequence model)
- Herpetosiphon aurantiacus (strain ATCC 23779 / DSM 785 / 114-95): araA (A9B689; by sequence model)
- Klebsiella pneumoniae: araA (Q48433)
- Klebsiella pneumoniae subsp. pneumoniae (strain ATCC 700721 / MGH 78578): araA (A6T4K0; by sequence model)
- Klebsiella variicola (strain 342) (Klebsiella pneumoniae): araA (B5Y1Y1; by sequence model)
- Koribacter versatilis (strain Ellin345): araA (Q1IUW9; by sequence model)
- Lactiplantibacillus plantarum (strain ATCC BAA-793 / NCIMB 8826 / WCFS1) (Lactobacillus plantarum): araA (Q88S84; by sequence model)
- Latilactobacillus sakei subsp. sakei (strain 23K) (Lactobacillus sakei subsp. sakei): araA (Q38UH2; by sequence model)
- Leptothrix cholodnii (strain ATCC 51168 / LMG 8142 / SP-6) (Leptothrix discophora (strain SP-6)): araA (B1Y1J9; by sequence model)
- Leuconostoc mesenteroides subsp. mesenteroides (strain ATCC 8293 / DSM 20343 / BCRC 11652 / CCM 1803 / JCM 6124 / NCDO 523 / NBRC 100496 / NCIMB 8023 / NCTC 12954 / NRRL B-1118 / 37Y): araA (Q03XW2; by sequence model)
- Levilactobacillus brevis (strain ATCC 367 / BCRC 12310 / CIP 105137 / JCM 1170 / LMG 11437 / NCIMB 947 / NCTC 947) (Lactobacillus brevis): araA (Q03PR5; by sequence model)
- Mannheimia succiniciproducens (strain KCTC 0769BP / MBEL55E): araA (Q65WJ5; by sequence model)
- Mycolicibacterium smegmatis (Mycobacterium smegmatis): araA (Q9RHG2; by sequence model)
- Mycolicibacterium smegmatis (strain ATCC 700084 / mc(2)155) (Mycobacterium smegmatis): araA (A0QT53; by sequence model)
- Nocardioides sp. (strain ATCC BAA-499 / JS614): araA (A1SDP0; by sequence model)
- Oceanobacillus iheyensis (strain DSM 14371 / CIP 107618 / JCM 11309 / KCTC 3954 / HTE831): araA (Q8EMP4; by sequence model)
- Opitutus terrae (strain DSM 11246 / JCM 15787 / PB90-1): araA (B1ZRZ1; by sequence model)
- Paenarthrobacter aurescens (strain TC1): araA (A1RAY5; by sequence model)
- Pectobacterium atrosepticum (strain SCRI 1043 / ATCC BAA-672) (Erwinia carotovora subsp. atroseptica): araA (Q6D4W5; by sequence model)
- Pectobacterium carotovorum subsp. carotovorum (strain PC1): araA (C6DH19; by sequence model)
- Pediococcus pentosaceus (strain ATCC 25745 / CCUG 21536 / LMG 10740 / 183-1w): araA (Q03HQ0; by sequence model)
- Phocaeicola vulgatus (strain ATCC 8482 / DSM 1447 / JCM 5826 / CCUG 4940 / NBRC 14291 / NCTC 11154) (Bacteroides vulgatus): araA (A6L2R5; by sequence model)
- Saccharophagus degradans (strain 2-40 / ATCC 43961 / DSM 17024): araA (Q21MP3; by sequence model)
- Salmonella agona (strain SL483): araA (B5F783; by sequence model)
- Salmonella arizonae (strain ATCC BAA-731 / CDC346-86 / RSK2980): araA (A9MQF1; by sequence model)
- Salmonella choleraesuis (strain SC-B67): araA (Q57TF9; by sequence model)
- Salmonella dublin (strain CT_02021853): araA (B5FI45; by sequence model)
- Salmonella enteritidis PT4 (strain P125109): araA (B5R1T9; by sequence model)
- Salmonella gallinarum (strain 287/91 / NCTC 13346): araA (B5RGD3; by sequence model)
- Salmonella heidelberg (strain SL476): araA (B4TJ59; by sequence model)
- Salmonella newport (strain SL254): araA (B4SU23; by sequence model)
- Salmonella paratyphi A (strain AKU_12601): araA (B5BL43; by sequence model)
- Salmonella paratyphi A (strain ATCC 9150 / SARB42): araA (Q5PDF2; by sequence model)
- Salmonella paratyphi B (strain ATCC BAA-1250 / SPB7): araA (A9MYN8; by sequence model)
- Salmonella schwarzengrund (strain CVM19633): araA (B4TWU8; by sequence model)
- Salmonella typhi: araA (P58539; by sequence model)
- Salmonella typhimurium (strain LT2 / SGSC1412 / ATCC 700720): araA (P06189; by sequence model)
- Serratia proteamaculans (strain 568): araA (A8GE04; by sequence model)
- Shewanella baltica (strain OS223): araA (B8EEN5; by sequence model)
- Shewanella sp. (strain ANA-3): araA (A0KWX7; by sequence model)
- Shewanella sp. (strain MR-4): araA (Q0HIR5; by sequence model)
- Shewanella sp. (strain MR-7): araA (Q0HV71; by sequence model)
- Shewanella sp. (strain W3-18-1): araA (A1RJD6; by sequence model)
- Shigella boydii serotype 18 (strain CDC 3083-94 / BS512): araA (B2U268; by sequence model)
- Shigella boydii serotype 4 (strain Sb227): araA (Q326H3; by sequence model)
- Shigella dysenteriae serotype 1 (strain Sd197): araA (Q32K31; by sequence model)
- Shigella flexneri: araA (Q7UDT4; by sequence model)
- Shigella flexneri serotype 5b (strain 8401): araA (Q0T8D5; by sequence model)
- Shigella sonnei (strain Ss046): araA (Q3Z5U9; by sequence model)
- Shouchella clausii (strain KSM-K16) (Alkalihalobacillus clausii): araA (Q5WL05; by sequence model)
- Thermotoga maritima (strain ATCC 43589 / DSM 3109 / JCM 10099 / NBRC 100826 / MSB8): araA (Q9WYB3; by sequence model)
- Thermotoga neapolitana (strain ATCC 49049 / DSM 4359 / NBRC 107923 / NS-E): araA (B9KC39; by sequence model)
- Thermotoga petrophila (strain ATCC BAA-488 / DSM 13995 / JCM 10881 / RKU-1): araA (A5IKE5; by sequence model)
- Thermotoga sp. (strain RQ2): araA (B1L9M7; by sequence model)
- Tolumonas auensis (strain DSM 9187 / NBRC 110442 / TA 4): araA (C4L8B5; by sequence model)
- Vibrio parahaemolyticus serotype O3:K6 (strain RIMD 2210633): araA (Q87FK3; by sequence model)
- Yersinia enterocolitica serotype O:8 / biotype 1B (strain NCTC 13174 / 8081): araA (A1JMB6; by sequence model)
- Yersinia pestis: araA (P58540; by sequence model)
- Yersinia pestis (strain Pestoides F): araA (A4TJ19; by sequence model)
- Yersinia pestis bv. Antiqua (strain Angola): araA (A9R8V1; by sequence model)
- Yersinia pestis bv. Antiqua (strain Antiqua): araA (Q1C7J3; by sequence model)
- Yersinia pestis bv. Antiqua (strain Nepal516): araA (Q1CIX9; by sequence model)
- Yersinia pseudotuberculosis serotype I (strain IP32953): araA (Q66AF8; by sequence model)
- Yersinia pseudotuberculosis serotype IB (strain PB1/+): araA (B2K4K7; by sequence model)
- Yersinia pseudotuberculosis serotype O:1b (strain IP 31758): araA (A7FHY4; by sequence model)
- Yersinia pseudotuberculosis serotype O:3 (strain YPIII): araA (B1JKM7; by sequence model)

Literature: PMID:5550812, PMID:16756997

Enzyme classification: EC 5.3.1.4, L-arabinose isomerase
Gene Ontology function: GO:0008733 L-arabinose isomerase activity
Cross-references: EcoCyc ARABISOM-RXN; MetaCyc ARABISOM-RXN; KEGG R01761
Rhea entry RHEA:14821.
